RHEA:88195: pentan-1-ol + NADP(+) = pentanal + NADPH + H(+)

Left side:
- pentan-1-ol: CHEBI:44884; formula C5H12O, charge 0
- NADP(+) [NADP(3−)]: CHEBI:58349; formula C21H25N7O17P3, charge -3; SMILES NC(=O)c1ccc[n+]([C@@H]2O[C@H](COP(=O)([O-])OP(=O)([O-])OC[C@H]3O[C@@H](n4cnc5c(N)ncnc54)[C@H](OP(=O)([O-])[O-])[C@@H]3O)[C@@H](O)[C@H]2O)c1
Right side:
- pentanal: CHEBI:84069; formula C5H10O, charge 0; SMILES CCCCC=O
- NADPH [NADPH(4−)]: CHEBI:57783; formula C21H26N7O17P3, charge -4; SMILES NC(=O)C1=CN([C@@H]2O[C@H](COP(=O)([O-])OP(=O)([O-])OC[C@H]3O[C@@H](n4cnc5c(N)ncnc54)[C@H](OP(=O)([O-])[O-])[C@@H]3O)[C@@H](O)[C@H]2O)C=CC1
- H(+) [hydron]: CHEBI:15378; formula H, charge 1; SMILES [H+]
Status: approved, chemically balanced.
Specific form of: a primary alcohol + NADP(+) = an aldehyde + NADPH + H(+) (RHEA:15937)

Enzymes curated in Swiss-Prot (1 proteins, 1 organisms):
- Homo sapiens (Human): AKR1B10, Aldo-keto reductase family 1 member B10 (O60218; physiological direction right-to-left; experimental; PMID:36966166)

Literature: PMID:36966166
